Organism: Rattus norvegicus

Receptors in cell-cell communication lists:
- Lepr (Leptin receptor): listed by ConnectomeDB2025; PMID 11344130

Ligand: Apod
Protein name: Apolipoprotein D